Organism: Pseudomonas aeruginosa PAO1
Location: Periplasm
General function: Involved in transporter activity
Specific function: Required for the activity of the bacterial periplasmic transport system of putrescine and spermidine. Polyamine binding protein

Metabolites:
Adenosine triphosphate; ADP; Hydrogen ion; Phosphate; Putrescine; Spermidine; Water

Gene Ontology:
Component: cell part; outer membrane-bounded periplasmic space; periplasmic space
Function: transporter activity
Process: establishment of localization; transport

Protein: Spermidine/putrescine-binding periplasmic protein (potD, PA3610); also called SPBP